Rhag (MGI:MGI:1202713)
GO-CAM causal activity model. Organism: Mus musculus.

Annotated activities:
- Rhag acts causally upstream of or within erythrocyte development [mutant phenotype: PMID 19807729]
- Rhag acts causally upstream of or within multicellular organismal-level iron ion homeostasis [mutant phenotype: PMID 19807729]
- Rhag acts causally upstream of or within ammonium transmembrane transport [mutant phenotype: PMID 19807729]